Organism: Homo sapiens

Ligands in cell-cell communication lists:
BMP3 (Bone morphogenetic protein 3): listed by OmniPath ligrecextra; inhibition
CHRD (Chordin): listed by OmniPath ligrecextra; inhibition
GREM1 (Gremlin-1): listed by OmniPath ligrecextra; inhibition
GREM2 (Gremlin-2): listed by OmniPath ligrecextra; inhibition
LEFTY1 (Left-right determination factor 1): listed by OmniPath ligrecextra; inhibition
LEFTY2 (Left-right determination factor 2): listed by OmniPath ligrecextra; inhibition
NBL1 (Neuroblastoma suppressor of tumorigenicity 1): listed by OmniPath ligrecextra; inhibition
NOG (Noggin): listed by OmniPath ligrecextra; inhibition

Receptor: BMP6
Protein name: Bone morphogenetic protein 6